Phenylpropanoid biosynthetic pathway
Integrating Physiology, Transcriptome, and Metabolomics Reveals the Potential Mechanism of Nitric Oxide Concentration-Dependent Regulation of Embryo Germination in Sorbus pohuashanensis. Caihong Zhao, et al. Plants (Basel). 2025 Feb;14(3). PMC11820237, F14

Phenylpropanoid biosynthetic pathway. (a) NO concentration-dependent regulation of phenylpropanoid biosynthesis signaling pathway during embryo germination of Sorbus pohuashanensis. The blue frame indicates PG-3h vs. CK-3h, and the yellow frame indicates that IG-3h vs. CK-3h influences the pathway of phenylpropanoid biosynthesis compared to PG-3h vs. CK-3h. Red indicates upregulated genes/metabolites, blue indicates upregulated and downregulated genes/metabolites, and green indicates downregulated genes/metabolites. (b) Heatmap of gene and metabolite expression levels. Note, PAL, phenylalanine ammonia-lyase; CYP73A, trans-cinnamate 4-monooxygenase; 4CL, 4-coumarate-CoA ligase; CCR, cinnamoyl-CoA reductase; HCT, shikimate O-hydroxycinnamoyltransferase; CSE, caffeoylshikimate esterase; COMT, caffeic acid 3-O-methyltransferase/acetylserotonin O-methyltransferase; CYP98A(C3′H), 5-O-(4-coumaroyl)-D-quinate 3′-monooxygenase; K22395, cinnamyl-alcohol dehydrogenase; POD, peroxidase; UGT72E, coniferyl-alcohol glucosyltransferase; CAD, cinnamyl-alcohol dehydrogenase; REF1, coniferyl-aldehyde dehydrogenase; CYP84A (F5H), ferulat-5-hydroxylase

Candidate Homo sapiens genes, from OCR of the figure and alias matching: PAM, LRIT1, SHCBP1, COMT, BRD2, CGA, FSHB, APEX1, TEAD1, TFPI2, CTH, SLC2A1, CAD, DFFB, ACOD1
